Pathway figure: Angiogenesis in Lung Cancer: Understanding the Roles of Growth Factors
Paper: Angiogenesis in Lung Cancer: Understanding the Roles of Growth Factors. Tchawe Yvan Sinclair Ngaha, et al. Cancers (Basel). 2023 Sep;15(18):4648. PMC10526378, F3
Possible Homo sapiens genes, matched automatically to the figure's text: JAK2, STAT3, SOCS3

Caption: Interleukin-6 in the tumor microenvironment and its action on VEGF axis. The formation of IL-6 from stimulated IL-6 mRNA, leads to a release of IL-6, in high concentration, in the extracellular milieu. After connecting to its receptors, IL-6 initiates a chain of reactions that will ultimately lead to the synthesis of VEGF and therefore to angiogenesis. The figure also shows the different therapeutic molecules used to inhibit this pathway and therefore treat cancer. Data source: Adapted figure from the article “Cross-talk between EGFR and IL-6 drives oncogenic signaling and offers therapeutic opportunities in cancer” by Ray K, Ujvari B, Ramana V and Donald J. []. Re-use License number 5615250558075.
